Widow spiders in the New World: a review on Latrodectus Walckenaer, 1805 (Theridiidae) and latrodectism in the Americas
Widow spiders in the New World: a review on Latrodectus Walckenaer, 1805 (Theridiidae) and latrodectism in the Americas. Marjolly Brigido Caruso, et al. J Venom Anim Toxins Incl Trop Dis. 2021;27:e20210011. PMC8553018, F3

Proposed mechanisms of neurotoxicity of α-LTX in the neuromuscular junction. (1) In the presynaptic membrane, the wing region (N-terminal domain) of α-latrotoxin (α-LTX) interacts with neurexin-Iα (NXR-Iα), protein tyrosine phosphatase σ (PTPσ), and latrophilin 1 (LPH1). This interaction facilitates the insertion of the tetramer into the lipid bilayer, allowing the influx of monovalent (Li+, Cs+, Na+, K+) and divalent (Ca2+, Ba2+, Mg2+) alkali cations. (2) The excess of Na+ induces the release of more Ca2+ from the mitochondria into the cytoplasm. (3) α-LTX triggers LPH1 signaling, resulting in the activation of the phospholipase C (PLC)/protein kinase C (PKC) pathway. PLC increases the levels of inositol trisphosphate, promoting the release of intracellular Ca2+ stored in the endoplasmic reticulum. (4) The depolarization of the presynaptic terminal activates voltage-gated calcium channels (VGCC), allowing the influx of more Ca2+. (5) The massive increase in intracellular Ca2+ promotes the mobilization of synaptic vessels (SV) containing the neurotransmitter acetylcholine (Ach). (6) The release of Ach into the synaptic cleft can be either due to the fusion of SVs with the plasma membrane or due to the leakage of the neurotransmitter through the α-LTX pore. (7) The interaction of Ach with the nicotinic acetylcholine receptor (nAChR) present in the membrane of the myocyte causes depolarization and muscle contraction.
